STXBP2: innate immunity interactions
Curated in InnateDB. Organism: Homo sapiens.

Complex of 4 interactors (physical association). anti bait coimmunoprecipitation, blood platelet, PMID 25244094
STXBP2 interacts with STXBP5 (physical association). anti bait coimmunoprecipitation, blood platelet, PMID 25244094